Curated chemical-gene interactions, Comparative Toxicogenomics Database
Organism: organism not stated

The compound results in decreased phosphorylation of protein:
- RELA (PMID 22065582)

Compound: ceramide 1-phosphate (MeSH C065576)
